Caption: Fragmentation Pathway of Anthocyanin Metabolism in Gastrointestinal Tract. This diagram illustrates the multi-stage microbial biotransformation of anthocyanins, including deglycosylation by β-glucosidases, formation of aglycones, subsequent C-ring cleavage, and generation of phenolic metabolites such as gallic acid, vanillic acid, and phenylacetic acid derivatives. Created in BioRender. Ahmed, M. (2026) https://BioRender.com/p9farv8
Paper: Beyond Antioxidants: The Microbial Metabolic Landscape of Anthocyanins and Their Downstream Health Implications. Yan Zeng, et al. Nutrients. 2026 May;18(9). PMC13165170, F1
Pathway figure: Fragmentation Pathway of Anthocyanin Metabolism in Gastrointestinal Tract
